EC 2.4.2.1: purine-nucleoside phosphorylase (BRENDA) (part 3 of 13)
Reaction: purine deoxyribonucleoside + phosphate = purine + 2-deoxy-alpha-D-ribose 1-phosphate

Wielgus-Kutrowska, B.; Bzowska, A.; Tebbe, J.; Koeller, G.; Shugar, D. Purine nucleoside phosphorylase from Cellulomonas sp.: physicochemical properties and binding of substrates determined by ligand-dependent enhancement of enzyme intrinsic fluorescence, and by protective effects of ligands on thermal inactivation of the enzyme (2002), Biochim. Biophys. Acta, 1597, 320-334.
Organisms: Cellulomonas sp.
Subunits: trimer (3 * 29035, mass spectrometry)
Molecular weight: 29035 Da (3 * 29035, mass spectrometry); 114000 Da (gel filtration)
pH optimum: 7-8
pH range: 6-9 (pH 6.0: about 65% of maximal activity, pH 9.0: about 35% of maximal activity)
pH stability: 5 (37°C, 10 min, 75% loss of activity); 6 (37°C, 10 min, 65% loss of activity); 7 (37°C, 10 min, 50% loss of activity); 8 (37°C, 10 min, about 30% loss of maximal activity); 9 (37°C, 10 min, 20% loss of activity); 10 (37°C, 10 min, 10% loss of activity)
Thermal stability: 50 °C (pH 7.4, 10 min, about 10% loss of activity); 60 °C (pH 7.4, 10 min, about 10% loss of activity); 62 °C (pH 7.4, 50% inactivation); 65 °C (pH 7.4, 10 min, about 75% loss of activity); 70 °C (denaturation above)

Kline, P.C.; Schramm, V.L. Purine nucleoside phosphorylase. Catalytic mechanism and transition-state analysis of the arsenolysis reaction (1993), Biochemistry, 32, 13212-13219.
Organisms: Bos taurus
Substrates and products: inosine + arsenate -> hypoxanthine + ribose 1-arsenate (ribosyl group is nearly dissociated from the base prior to attack of the arsenate)
Source tissue: spleen
Crystal structure: X-ray crystal structure for purine nucleoside phosphorylase with bound 9-deazainosine and inorganic sulfate

Hamamoto, T.; Noguchi, T.; Midorikawa, Y. Purification and characterization of purine nucleoside phosphorylase and pyrimidine nucleoside phosphorylase from Bacillus stearothermophilus TH 6-2 (1996), Biosci. Biotechnol. Biochem., 60, 1179-1180.
Organisms: Geobacillus stearothermophilus, Geobacillus stearothermophilus TH 6-2
Protein: TH 6-2 [Geobacillus stearothermophilus, Geobacillus stearothermophilus TH 6-2]
Substrates and products: adenosine + phosphate -> adenine + alpha-D-ribose 1-phosphate (no activity) [Geobacillus stearothermophilus, Geobacillus stearothermophilus TH 6-2]; deoxyguanosine + phosphate -> guanine + alpha-D-deoxyribose 1-phosphate (85% of the activity with inosine) [Geobacillus stearothermophilus, Geobacillus stearothermophilus TH 6-2]; deoxyinosine + phosphate <=> hypoxanthine + alpha-D-deoxyribose 1-phosphate (as active as inosine) [Geobacillus stearothermophilus, Geobacillus stearothermophilus TH 6-2]; guanosine + phosphate -> guanine + alpha-D-ribose 1-phosphate (84% of the activity with guanosine) [Geobacillus stearothermophilus, Geobacillus stearothermophilus TH 6-2]; inosine + phosphate -> hypoxanthine + alpha-D-ribose 1-phosphate [Geobacillus stearothermophilus, Geobacillus stearothermophilus TH 6-2]; xanthosine + phosphate -> alpha-D-ribose 1-phosphate + xanthine [Geobacillus stearothermophilus]
KM: 1.18 mM for Inosine [Geobacillus stearothermophilus]; 1.29 mM for guanosine [Geobacillus stearothermophilus]
Specific activity: 91.6 µmol/min/mg [Geobacillus stearothermophilus]
Subunits: trimer (3 * 30000, SDS-PAGE) [Geobacillus stearothermophilus]
Molecular weight: 30000 Da (3 * 30000, SDS-PAGE) [Geobacillus stearothermophilus]; 90000 Da (gel filtration) [Geobacillus stearothermophilus]
pH optimum: 8 [Geobacillus stearothermophilus]
Temperature optimum: 70 °C [Geobacillus stearothermophilus]
pH stability: 5-9 (stable from pH 5.0 to pH 9.0) [Geobacillus stearothermophilus]
Thermal stability: 70 °C (stable below) [Geobacillus stearothermophilus]

Munagala, N.; Wang, C.C. The purine nucleoside phosphorylase from Trichomonas vaginalis is a homologue of the bacterial enzyme (2002), Biochemistry, 41, 10382-10389.
Organisms: Trichomonas vaginalis
Substrates and products: adenosine + phosphate <=> adenine + alpha-D-ribose 1-phosphate (in the reverse reaction the catalytic activity with adenine is higher than that with either hypoxanthine or guanine); guanosine + phosphate <=> guanine + alpha-D-ribose 1-phosphate; inosine + phosphate <=> hypoxanthine + alpha-D-ribose 1-phosphate
Inhibitors (-): Formycin A
KM: 6.1 mM for adenosine; 12.3 mM for adenine; 31.5 mM for Inosine; 35.9 mM for guanine; 45.6 mM for hypoxanthine; 59.7 mM for guanosine
Cloning: expression in Escherichia coli
Purification: recombinant enzyme
Application: medicine (the enzyme constitutes a target for antitrichomonial chemotherapy)

Mao, C.; Cook, W.J.; Zhou, M.; Koszalka, G.W.; Krenitsky, T.A.; Ealick, S.E. The crystal structure of Escherichia coli purine nucleoside phosphorylase: a comparison with the human enzyme reveals a conserved topology (1997), Structure, 5, 1373-1383.
Organisms: Escherichia coli
Crystal structure: complex of enzyme with hypoxanthine at 2.15 A resolution, structural data from crystal structure may be useful in designing prodrugs that can be activated by Escherichia coli enzyme but not the human enzyme
Application: medicine (structural data from crystal structure may be useful in designing prodrugs that can be activated by E. coli enzyme but not the human enzyme)

Koeller, G.; Luic, M.; Shugar, D.; Saenger, W.; Bzowska, A. Crystal structure of calf spleen purine nucleoside phosphorylase in a complex with hypoxanthine at 2.15 A resolution (1997), J. Mol. Biol., 265, 202-216.
Organisms: Bos taurus
Protein: PNP (P55859)
Source tissue: spleen
Crystal structure: high-resolution structure may serve for design of inhibitors with potential pharmacological application
Application: medicine (high-resolution structure may serve for design of inhibitors with potential pharmacological application)

Koellner, G.; Bzowska, A.; Wielgus-Kutrowska, B.; Luic, M.; Steiner, T.; Saenger, W.; Stepinski, J. Open and closed conformation of the E. coli purine nucleoside phosphorylase active center and implications for the catalytic mechanism (2002), J. Mol. Biol., 315, 351-371.
Organisms: Escherichia coli
Protein: deoD (P0ABP8)
Inhibitors (-): 6-methylformycin; Formycin A; formycin B; N(6)-Methylformycin A; N(7)-methylformycin A
Ki: 0.00027 mM for N(6)-methyl-formycin A (pH 8.0); 0.0003 mM for N(6)-methyl-formycin A (pH 7); 0.0022 mM for N(7)-methylformycin A (pH 5.5); 0.0046 mM for formycin B (pH 7); 0.005 mM for 6-methylformycin A (pH 6.0); 0.0053 mM for Formycin A (pH 7.0); 0.0138 mM for Formycin A (pH 5.5); 0.0252 mM for 6-methylformycin A (pH 5.5)
Crystal structure: hanging drop method, crystal structure of the ternary complex of the hexameric enzyme with formycin A derivatives and phosphate or sulfate ions is determined at 2.0 A resolution

Choi, H.S. Purification and partial characterization of purine nucleoside phosphorylase from Serratia marcescens (1998), Biosci. Biotechnol. Biochem., 62, 667-671.
Organisms: Serratia marcescens
Substrates and products: adenosine + phosphate -> adenine + alpha-D-ribose 1-phosphate; deoxyadenosine + phosphate -> alpha-D-ribose 1-phosphate + adenine; deoxyguanosine + phosphate -> guanine + alpha-D-deoxyribose 1-phosphate; deoxyinosine + phosphate <=> hypoxanthine + alpha-D-deoxyribose 1-phosphate; guanosine + phosphate -> guanine + alpha-D-ribose 1-phosphate; inosine + phosphate -> hypoxanthine + alpha-D-ribose 1-phosphate
KM: 0.19 mM for guanosine; 0.35 mM for deoxyguanosine; 1.1 mM for phosphate
Subunits: hexamer (6 * 27000, SDS-PAGE); hexamer (6 * 25817, electrospray ionizing mass spectrometry)
Molecular weight: 25817 Da (6 * 25817, electrospray ionizing mass spectrometry); 27000 Da (6 * 27000, SDS-PAGE); 170000 Da (gel filtration)
pH optimum: 7-7.7
Thermal stability: 42 °C (stable up to); 50 °C (30 min, 25% loss of activity); 60 °C (30 min, 90% loss of activity, 5 mM phosphate stabilizes)
Stability: lyophilization decreases the activity by 27%
Storage: 4°C, pH 7.2, 10 mM Tris-HCl buffer, stable for up to 14 days

Lee, J.; Filosa, S.; Bonvin, J.; Guyon, S.; Aponte, R.A.; Turnbull, J.L. Expression, purification, and characterization of recombinant purine nucleoside phosphorylase from Escherichia coli (2001), Protein Expr. Purif., 22, 180-188.
Organisms: Cellulomonas sp., Escherichia coli
Substrates and products: 7-methylinosine + phosphate -> 7-methylhypoxanthine + alpha-D-ribose 1-phosphate [Escherichia coli, Cellulomonas sp.]; inosine + phosphate -> hypoxanthine + alpha-D-ribose 1-phosphate [Escherichia coli, Cellulomonas sp.]
KM: 0.135 mM for phosphate (reaction with 7-methylinosine) [Escherichia coli]; 0.167 mM for phosphate (reaction with 7-methylinosine) [Cellulomonas sp.]; 0.169 mM for 7-Methylinosine [Cellulomonas sp.]; 0.247 mM for 7-Methylinosine [Escherichia coli]
kcat: 2.01 s-1 for phosphate (reaction with 7-methylinosine) [Escherichia coli]; 2.57 s-1 for 7-Methylinosine [Escherichia coli]; 27.5 s-1 for 7-Methylinosine [Cellulomonas sp.]; 27.8 s-1 for phosphate (reaction with 7-methylinosine) [Cellulomonas sp.]
Specific activity: 36 µmol/min/mg [Escherichia coli]
Subunits: hexamer [Escherichia coli]
Molecular weight: 168000 Da (gel filtration) [Escherichia coli]
pH optimum: 8 [Cellulomonas sp.]; 8.8-9.3 [Escherichia coli]
Thermal stability: 55 °C (10 min, stable) [Cellulomonas sp.]; 55 °C (10 min, 20% loss of activity) [Escherichia coli]; 60 °C (10 min, about 10% loss of activity) [Cellulomonas sp.]; 60 °C (10 min, about 35% loss of activity) [Escherichia coli]; 67 °C (10 min, about 90% loss of activity) [Escherichia coli]; 67 °C (10 min, 45% loss of activity) [Cellulomonas sp.]
Cloning: overexpression in Escherichia coli [Escherichia coli]
Purification: recombinant enzyme [Escherichia coli]

Erion, M.D.; Takabayashi, K.; Smith, H.B.; Kessi, J.; Wagner, S.; Hoenger, S.; Shames, S.L.; Ealick, S.E. Purine nucleoside phosphorylase. 1. Structure-function Studies (1997), Biochemistry, 36, 11725-11734.
Organisms: Homo sapiens
Substrates and products: inosine + phosphate <=> hypoxanthine + alpha-D-ribose 1-phosphate
KM: 0.01 mM for hypoxanthine (mutant enzyme Y88F); 0.013 mM for hypoxanthine (mutant enzyme S33A); 0.019 mM for hypoxanthine (mutant enzyme H86A); 0.02 mM for hypoxanthine (mutant enzyme R84A and H257A); 0.022 mM for Inosine (mutant enzymes N243A and T242A); 0.024 mM for hypoxanthine (mutant enzyme T242A); 0.025 mM for hypoxanthine (mutant enzyme F159A); 0.03 mM for hypoxanthine (wild-type enzyme); 0.037 mM for Inosine (mutant enzyme K244A); 0.04 mM for Inosine (wild-type enzyme); 0.04 mM for hypoxanthine (mutant enzyme K244A); 0.058 mM for Inosine (mutant enzyme Y88F); 0.13 mM for Inosine (mutant enzyme R84A); 0.14 mM for Inosine (mutant enzyme S33A); 0.18 mM for hypoxanthine (mutant enzyme M219A); 0.21 mM for Inosine (mutant enzyme H257A); 0.22 mM for Inosine (mutant enzyme E89A); 0.22 mM for phosphate (reaction with inosine, mutant enzyme T242A); 0.28 mM for Inosine (mutant enzyme H86A); 0.31 mM for Inosine (mutant enzyme F159A); 0.57 mM for hypoxanthine (mutant enzyme F200A); 1 mM for hypoxanthine (mutant enzyme E201A); 2.1 mM for phosphate (mutant enzyme Y88F); 2.3 mM for hypoxanthine (mutant enzyme N243A); 2.5 mM for phosphate (mutant enzymes H257A and F159A); 2.7 mM for phosphate (reaction with inosine, mutant enzyme K244A); 3.5 mM for phosphate (reaction with inosine, mutant enzyme N243A); 3.6 mM for phosphate (reaction with inosine, mutant enzyme S33A); 4 mM for phosphate (reaction with inosine, wild-type enzyme); 4.3 mM for phosphate (mutant enzyme M219A); 4.5 mM for phosphate (reaction with inosine, mutant enzyme F200A); 4.5 mM for phosphate (reaction with inosine, mutant enzyme R84A); 6.1 mM for phosphate (reaction with inosine, mutant enzyme E201A); 8 mM for Inosine (mutant enzyme M219A); 8.4 mM for Inosine (mutant enzyme E201A); 9.2 mM for phosphate (reaction with inosine, mutant enzyme H86A); 19 mM for Inosine (mutant enzyme F200A); 91 mM for phosphate (reaction with inosine, mutant enzyme E89A)
kcat: 0.06 s-1 for Inosine (mutant enzyme N243A); 0.09 s-1 for phosphate (reaction with inosine, mutant enzyme N243A); 0.5 s-1 for hypoxanthine (mutant enzyme R84A); 0.97 s-1 for hypoxanthine (mutant enzyme H86A); 1.1 s-1 for Inosine (mutant enzyme S33A); 1.1 s-1 for phosphate (reaction with inosine, mutant enzyme K244A); 1.4 s-1 for hypoxanthine (mutant enzyme E201A); 1.5 s-1 for phosphate (reaction with inosine, mutant enzyme R84A); 1.8 s-1 for phosphate (reaction with inosine, mutant enzyme E201A); 2.1 s-1 for Inosine (mutant enzyme R84A); 2.1 s-1 for hypoxanthine (mutant enzyme S33A); 4.2 s-1 for Inosine (mutant enzyme E201A); 6.2 s-1 for phosphate (reaction with inosine, mutant enzyme F200A); 9 s-1 for hypoxanthine (mutant enzyme Y88F); 9.4 s-1 for Inosine (mutant enzyme F200A); 9.4 s-1 for phosphate (reaction with inosine, mutant enzyme H86A); 10 s-1 for hypoxanthine (mutant enzyme H257A); 12 s-1 for phosphate (reaction with inosine, mutant enzyme T242A); 13 s-1 for hypoxanthine (mutant enzyme N243A); 13 s-1 for phosphate (reaction with inosine, mutant enzyme H257A); 14 s-1 for hypoxanthine (mutant enzyme F200A); 14 s-1 for Inosine (mutant enzymes T242A and H86A); 16 s-1 for Inosine (mutant enzyme H257A); 24 s-1 for hypoxanthine (mutant enzyme F159A); 30 s-1 for phosphate (reaction with inosine, mutant enzyme F159A); 32 s-1 for Inosine (mutant enzyme F159A); 41 s-1 for phosphate (reaction with inosine, mutant enzyme M219A); 46 s-1 for Inosine (mutant enzyme E89A); 49 s-1 for Inosine (mutant enzyme K244A); 52 s-1 for phosphate (reaction with inosine, mutant enzyme K244A); 52 s-1 for Inosine (mutant enzyme M219A); 53 s-1 for phosphate (reaction with inosine, mutant enzyme E89A); 54 s-1 for Inosine (mutant enzyme Y88F); 56 s-1 for phosphate (wild-type enzyme); 56 s-1 for Inosine (wild-type enzyme); 56 s-1 for phosphate (reaction with inosine, mutant enzyme Y88F); 58 s-1 for hypoxanthine (mutant enzyme T242A); 98 s-1 for hypoxanthine (mutant enzyme K244A); 110 s-1 for hypoxanthine (wild-type enzyme); 130 s-1 for hypoxanthine (mutant enzyme M219A)
Source tissue: blood
Variants: H86A (10-25fold reduction in catalytic activity); N243A (100fold decrease in turnover-number compared to wild-type enzyme); Q89A (10-25fold reduction in catalytic activity)
Cloning: expression of site-directed mutants in Escherichia coli
Purification: wild-type and recombinant mutant enzymes

Maynes, J.T.; Yam, W.S.; Jenuth, J.P.; Yuan, R.G.; Litster, S.A.; Phipps, B.M.; Snyder, F.F. Design of an adenosine phosphorylase by active-site modification of murine purine nucleoside phosphorylase: enzyme kinetics and molecular dynamics simulation of Asn-243 and Lys-244 substitutions of purine nucleoside phosphorylase (1999), Biochem. J., 344, 585-592.
Organisms: Mus musculus
Substrates and products: adenosine + phosphate -> adenine + alpha-D-ribose 1-phosphate (wild-type enzyme and mutant enzyme K244Q show no activity with adenosine, mutant enzyme N243D and N243D/K244Q are active with adenosine); inosine + phosphate -> hypoxanthine + alpha-D-ribose 1-phosphate
Inhibitors (-): Formycin A; formycin B
Ki: 0.0685 mM for Formycin A (mutant enzyme N243D/K244Q, with adenosine as substrate); 0.114 mM for Formycin A (mutant enzyme N243D/K244Q, with inosine as substrate); 0.143 mM for Formycin A (mutant enzyme N243D, with adenosine as substrate); 0.279 mM for formycin B (wild-type enzyme, with inosine as substrate); 0.339 mM for formycin B (mutant enzyme N243D/K244Q, with inosine as substrate); 0.667 mM for Formycin A (wild-type enzyme, with inosine as substrate); 0.67 mM for formycin B (mutant enzyme N243D, with inosine as substrate); 0.705 mM for formycin B (mutant enzyme N243D/K244Q, with inosine as substrate)
KM: 0.028 mM for adenosine (mutant enzyme N243D/K244Q, pH 6.0); 0.032 mM for Inosine (wild-type enzyme, pH 6.0); 0.042 mM for adenosine (mutant enzyme N243D/K244Q, pH 7.0); 0.045 mM for adenosine (mutant enzyme N243D, pH 6.0 ot pH 7.0); 0.058 mM for Inosine (wild-type enzyme, pH 7.0); 0.0823 mM for Inosine (mutant enzyme N243D/K244Q, pH 7.0); 0.484 mM for Inosine (mutant enzyme N243D, pH 7.0); 0.691 mM for Inosine (mutant enzyme N243D, pH 6.0); 0.729 mM for Inosine (mutant enzyme N243D/K244Q, pH 6.0)
kcat: 0.282 s-1 for adenosine (mutant enzyme N243D, pH 7.0); 0.386 s-1 for Inosine (mutant enzyme N243D, pH 7.0); 0.579 s-1 for adenosine (mutant enzyme N243D/K244Q, pH 7.0); 0.71 s-1 for adenosine (mutant enzyme N243D, pH 6.0); 1.14 s-1 for adenosine (mutant enzyme N243D/K244Q, pH 6.0); 1.41 s-1 for adenosine (mutant enzyme N243D/K244Q, pH 6.0); 1.76 s-1 for Inosine (mutant enzyme N243D, pH 6.0); 9.1 s-1 for Inosine (mutant enzyme N243D/K244Q, pH 7.0); 36.4 s-1 for Inosine (mutant enzyme N243D/K244Q, pH 6.0); 38.9 s-1 for Inosine (wild-type enzyme, pH 6.0); 47.3 s-1 for Inosine (wild-type enzyme, pH 7.0)
Variants: K244Q (ration of turnover-numer/Km is 83% of that for wild-type enzyme, no activity with adenosine); N243D (substitution results in an 8fold increase in Km-value for inosine and a 100fold decrease in ratio of turnover-number/Km. Catalyzes phosphorolysis of adenosine with a Km-value of 0.045 mM and ratio of turnover-number/Km 8fold that with inosine, wild-type enzyme shows no activity with adenosine); N243D/K244Q (14fold increase in Km-value for inosine and 7fold decrease in the ratio of turnover-number/Km as compared to wild-type enzyme. Phosphorolysis of adenosine with a Km-value of 0.042 mM and a ratio of turnover-number/Km twice that of the single D243D substitution); N243T (mutant enzyme shows no activity with adenosine)
pH optimum: 6 (sharp optimum, mutant enzyme N243D and N243D/K244Q); 6.5-7.5 (wild-type enzyme)
Thermal stability: 37 °C (10 min, pH 5 or 8, wild-type enzyme and mutant enzyme N243S show no detectable loss in activity, mutant enzyme N243D/K244Q shows 5% loss at pH 8 and 11% loss at pH 5)

Stoychev, G.; Kierdaszuk, B.; Shugar, D. Xanthosine and xanthine. Substrate properties with purine nucleoside phosphorylases, and relevance to other enzyme systems (2002), Eur. J. Biochem., 269, 4048-4057.
Organisms: Bos taurus, Homo sapiens
Protein: PNP (P55859) [Bos taurus]
Substrates and products: 6-thioxanthine + alpha-D-ribose 1-phosphate -> 6-thioxanthosine + phosphate [Homo sapiens, Bos taurus]; guanosine + phosphate <=> guanine + alpha-D-ribose 1-phosphate [Homo sapiens, Bos taurus]; inosine + phosphate <=> hypoxanthine + alpha-D-ribose 1-phosphate [Homo sapiens, Bos taurus]; xanthosine + arsenate -> xanthine + alpha-D-ribose 1-arsenate [Homo sapiens, Bos taurus]; xanthosine + phosphate <=> alpha-D-ribose 1-phosphate + xanthine [Homo sapiens, Bos taurus]
Inhibitors (-): guanine (inhibits phosphorolysis of xanthosine) [Bos taurus, Homo sapiens]; guanosine (inhibits phosphorolysis of xynthosine) [Bos taurus, Homo sapiens]; hypoxanthine (inhibits phosphorolysis of xanthosine) [Bos taurus, Homo sapiens]; xanthine (poor inhibitor of phosphorolysis of guanosine) [Bos taurus, Homo sapiens]; Xanthosine (poor inhibitor of phosphorolysis of guanosine) [Bos taurus, Homo sapiens]
Ki: 0.004 mM for guanine (inhibition of phosphorolysis of xanthosine) [Homo sapiens]; 0.007 mM for hypoxanthine (inhibition of phosphorolysis of xanthosine) [Homo sapiens]; 0.01 mM for guanosine (inhibition of phosphorolysis of xanthosine) [Homo sapiens]
KM: 0.006 mM for guanine (pH 7.0) [Homo sapiens]; 0.009 mM for guanine (pH 7.5) [Homo sapiens]; 0.011 mM for guanosine (pH 7.0) [Bos taurus]; 0.011 mM for guanine (pH 6.0) [Bos taurus]; 0.012 mM for guanosine (pH 7.0) [Homo sapiens]; 0.0138 mM for guanine (pH 7.0) [Homo sapiens]; 0.014 mM for guanosine (pH 6.5) [Homo sapiens]; 0.0159 mM for guanosine (pH 6.5) [Bos taurus]; 0.022 mM for guanine (pH 7.5) [Homo sapiens]; 0.029 mM for guanine (pH 6.0) [Homo sapiens]; 0.046 mM for guanosine (pH 5.7) [Bos taurus]; 0.091 mM for guanosine (pH 5.7) [Homo sapiens]; 0.28 mM for xanthine (pH 6.0) [Bos taurus]; 0.306 mM for xanthine (pH 7.5) [Bos taurus]; 0.38 mM for xanthine (pH 6.0) [Homo sapiens]; 0.4 mM for Xanthosine (pH 5.7) [Bos taurus]; 0.425 mM for xanthine (pH 7.0) [Homo sapiens]; 0.58 mM for Xanthosine (pH 5.7) [Homo sapiens]; 1.1 mM for Xanthosine (pH 6.5) [Bos taurus]; 1.6 mM for Xanthosine (pH 6.5) [Homo sapiens]
Source tissue: erythrocyte [Homo sapiens]; spleen [Homo sapiens, Bos taurus]
pH optimum: 5-6 (reaction with xanthine or xanthosine) [Homo sapiens, Bos taurus]; 7-8 (reaction with guanine, guanosine, hypoxanthine and inosine) [Homo sapiens, Bos taurus]

Wielgus-Kutrowska, B.; Tebbe, J.; Schroder, W.; Luic, M.; Shugar, D.; Saenger, W.; Koellner, G.; Bzowska, A. Cellulomonas sp. purine nucleoside phosphorylase (PNP): comparison with human and E. coli enzymes (1998), Adv. Exp. Med. Biol., 431, 259-264.
Organisms: Cellulomonas sp.
Substrates and products: adenosine + phosphate -> adenine + alpha-D-ribose 1-phosphate (no activity); guanosine + phosphate <=> guanine + alpha-D-ribose 1-phosphate; inosine + phosphate <=> hypoxanthine + alpha-D-ribose 1-phosphate
Inhibitors (-): 8-bromo-N(9)-acycloguanosine; acyclovir; adenosine; Formycin A; formycin B; guanine; N(7)-acycloguanosine; N(9)-acycloguanosine
Ki: 0.0034 mM for N(9)-acycloguanosine; 0.0036 mM for guanine; 0.0041 mM for 8-bromo-N(9)-acycloguanosine; 0.019 mM for formycin B; 0.062 mM for Formycin A; 0.097 mM for N(7)-acycloguanosine; 0.11 mM for acyclovir; 0.16 mM for adenosine
KM: 0.043 mM for Inosine; 0.11 mM for guanosine
Subunits: tetramer (4 * 29000, MALDI-MS)
Molecular weight: 29000 Da (4 * 29000, MALDI-MS); 112000 Da (gel filtration)
pH stability: 6.5 (rather unstable below); 8.5-10 (stable in presence of orthophosphate)
Thermal stability: 50 °C (stable up to); 62 °C (pH 7.4, 50% inactivation)

Montgomery, J.A. Purine nucleoside phosphorylase: a target for drug design (1993), Med. Res. Rev., 13, 209-228.
Organisms: Bos taurus, Homo sapiens
Natural substrates and products: children lacking PNP activity exhibit severe T cell immunodeficiency while maintaining normal or exaggerated B cell function. The PNP deficiency results in very low uric acid concentrations and high concentrations of the nucleoside substrate of PNP in plasma and urine [Homo sapiens]
Substrates and products: 8-aminoguanine + alpha-D-ribose 1-phosphate -> 8-aminoguanosine + phosphate [Homo sapiens, Bos taurus]; adenine + deoxyribose 1-phosphate <=> deoxyadenosine + phosphate [Homo sapiens, Bos taurus]
Inhibitors (-): 8-aminoguanine [Homo sapiens]; 8-aminoguanosine [Homo sapiens]; inhibition by 9-cycloaliphatic methyl and 9-saturated heterocyclic methyl-9-deazapurines [Bos taurus]
Ki: 0.0002 mM for 8-aminoguanine [Homo sapiens]; 0.017 mM for 8-aminoguanosine [Homo sapiens]
Source tissue: erythrocyte [Homo sapiens]; spleen [Homo sapiens, Bos taurus]
Application: medicine (since PNP inhibitors block the catabolism of purine nucleosides to hypoxanthine and guanine, precursors of uric acid, they should be useful in the treatment of goat and other hyperuricemic conditions. A number of parasites, including the malaria parasite, lacking the ability to synthesize purine nucleotides de novo, must utilize host purines, formed by PBP, for DNA synthesis. Thus inhibition of PNP could prevent the spread of parasitic infection) [Homo sapiens]

Cheng, J.; Farutin, V.; Wu, Z.; Jacob-Mosier, G.; Riley, B.; Hakimi, R.; Cordes, E.H. Purine nucleoside phosphorylase-catalyzed, phosphate-independent hydrolysis of 2-amino-6-mercapto-7-methylpurine ribonucleoside (1999), Bioorg. Chem., 27, 307-325.
Organisms: Bos taurus
Substrates and products: 2-amino-6-mercapto-7-methylpurine ribonucleoside + alpha-D-ribose 1-phosphate -> ?
Inhibitors (-): 2-amino-6-mercapto-7-methylpurine ribonucleoside (in absence of phosphate the enzyme catalyzes a slow hydrolysis, which is accompanied by inactivation of the enzyme)
Source tissue: spleen

Bzowska, A.; Kulikowska, E.; Shugar, D. Purine nucleoside phosphorylases: properties, functions, and clinical aspects (2000), Pharmacol. Ther., 88, 349-425.
Organisms: Acholeplasma laidlawii, Bacillus cereus, Cellulomonas sp., Fasciola hepatica, Geobacillus stearothermophilus, Klebsiella aerogenes, Klebsiella sp., Micrococcus luteus, Mus musculus, Pectobacterium carotovorum, Plasmodium falciparum, Plasmodium lophurae, Proteus vulgaris, Rattus norvegicus, Saccharolobus solfataricus, Salmonella enterica subsp. enterica serovar Typhimurium, Serratia marcescens, Trypanosoma brucei, Trypanosoma cruzi, Bacillus subtilis, Bos taurus, Escherichia coli, Homo sapiens, Saccharomyces cerevisiae
Protein: punA (P46354) [Bacillus subtilis]; PNP (P55859) [Bos taurus]; deoD (P0ABP8) [Escherichia coli]; PNP (P00491) [Homo sapiens]; PNP1 (Q05788) [Saccharomyces cerevisiae]
Natural substrates and products: in intact cells, the enzyme functions in the direction of phosphorolysis, leading to degradation of purine nucleosides via coupling with guanase and xanthine oxidase. PNP deficiency is a rare disorder associated with an autosomal recessive form of cellular, but not humoral, immunodeficiency, and comprises about 4% of all cases of severe combined immunodeficiency. Mutations identified in cases of PNP deficiency [Homo sapiens]; enzyme plays a key role in the purine salvage pathway. PNP deficiency in humans leads to an impairment of T-cell function, usually with no apparent effects on B-cell function [Homo sapiens]
Substrates and products: 2-amino-6-mercapto-7-methylpurine ribonucleoside + alpha-D-ribose 1-phosphate -> ? [Bos taurus, Escherichia coli]; 2-amino-6-mercapto-7-methylpurine ribonucleoside + phosphate -> alpha-D-ribose 1-phosphate + 2-amino-6-mercapto-7-methylpurine [Escherichia coli]; 3-(beta-D-ribofuranosyl)adenine + alpha-D-ribose 1-phosphate -> ? [Bos taurus, Escherichia coli]; 3-(beta-D-ribofuranosyl)hyopxanthine + alpha-D-ribose 1-phosphate -> ? [Bos taurus, Escherichia coli]; 7-(beta-D-ribofuranosyl)guanine + alpha-D-ribose 1-phosphate -> ? [Homo sapiens, Bos taurus, Escherichia coli]; 7-(beta-D-ribofuranosyl)hypoxanthine + alpha-D-ribose 1-phosphate -> ? [Homo sapiens, Bos taurus, Escherichia coli]; 7-methyladenosine + phosphate -> 7-methyladenine + alpha-D-ribose 1-phosphate [Homo sapiens, Bos taurus, Escherichia coli]; 7-methylguanosine + phosphate -> 7-methylguanine + alpha-D-ribose 1-phosphate [Homo sapiens, Bos taurus, Escherichia coli]; 7-methylinosine + phosphate -> 7-methylhypoxanthine + alpha-D-ribose 1-phosphate [Cellulomonas sp., Homo sapiens, Bos taurus, Escherichia coli]; 8-aminoguanine + alpha-D-ribose 1-phosphate -> 8-aminoguanosine + phosphate [Homo sapiens, Bos taurus, Escherichia coli]; 8-azaguanine + alpha-D-ribose 1-phosphate -> 8-azaguanosine + phosphate [Bos taurus]; 8-azahypoxanthine + alpha-D-ribose 1-phosphate -> 8-azainosine + phosphate [Bos taurus]; adenine + deoxyribose 1-phosphate <=> deoxyadenosine + phosphate [Homo sapiens, Bos taurus, Escherichia coli]; adenosine + phosphate -> adenine + alpha-D-ribose 1-phosphate [Salmonella enterica subsp. enterica serovar Typhimurium, Mus musculus, Rattus norvegicus, Geobacillus stearothermophilus, Klebsiella aerogenes, Trypanosoma brucei, Serratia marcescens, Trypanosoma cruzi, Pectobacterium carotovorum, Acholeplasma laidlawii, Saccharolobus solfataricus, Klebsiella sp., Fasciola hepatica, Bos taurus, Escherichia coli, Bacillus subtilis]; deoxyadenosine + phosphate -> alpha-D-ribose 1-phosphate + adenine [Salmonella enterica subsp. enterica serovar Typhimurium, Geobacillus stearothermophilus, Klebsiella aerogenes, Serratia marcescens, Trypanosoma cruzi, Pectobacterium carotovorum, Fasciola hepatica, Bos taurus, Escherichia coli, Bacillus subtilis]; deoxyguanosine + phosphate -> guanine + alpha-D-deoxyribose 1-phosphate [Salmonella enterica subsp. enterica serovar Typhimurium, Rattus norvegicus, Geobacillus stearothermophilus, Serratia marcescens, Plasmodium falciparum, Pectobacterium carotovorum, Homo sapiens, Bos taurus, Escherichia coli, Saccharomyces cerevisiae, Bacillus subtilis]; deoxyinosine + phosphate <=> hypoxanthine + alpha-D-deoxyribose 1-phosphate [Salmonella enterica subsp. enterica serovar Typhimurium, Geobacillus stearothermophilus, Klebsiella aerogenes, Serratia marcescens, Pectobacterium carotovorum, Homo sapiens, Bos taurus, Escherichia coli, Saccharomyces cerevisiae, Bacillus subtilis]; guanosine + phosphate -> guanine + alpha-D-ribose 1-phosphate [Salmonella enterica subsp. enterica serovar Typhimurium, Rattus norvegicus, Geobacillus stearothermophilus, Trypanosoma brucei, Serratia marcescens, Proteus vulgaris, Plasmodium falciparum, Pectobacterium carotovorum, Saccharolobus solfataricus, Klebsiella sp., Cellulomonas sp., Plasmodium lophurae, Homo sapiens, Bos taurus, Escherichia coli, Saccharomyces cerevisiae, Bacillus subtilis]; guanosine + phosphate -> guanine + alpha-D-ribose 1-phosphate (no activity) [Acholeplasma laidlawii]; inosine + phosphate -> hypoxanthine + alpha-D-ribose 1-phosphate [Salmonella enterica subsp. enterica serovar Typhimurium, Mus musculus, Rattus norvegicus, Geobacillus stearothermophilus, Klebsiella aerogenes, Trypanosoma brucei, Serratia marcescens, Bacillus cereus, Proteus vulgaris, Plasmodium falciparum, Pectobacterium carotovorum, Saccharolobus solfataricus, Klebsiella sp., Cellulomonas sp., Plasmodium lophurae, Homo sapiens, Bos taurus, Escherichia coli, Saccharomyces cerevisiae, Bacillus subtilis]; inosine + phosphate -> hypoxanthine + alpha-D-ribose 1-phosphate (no activity) [Acholeplasma laidlawii]
Substrates and products: nicotinamide riboside + phosphate -> nicotinamide + alpha-D-ribose 1-phosphate [Homo sapiens, Bos taurus, Escherichia coli]
Inhibitors (-): 2-amino-6-chloro-7-deazapurine 2'-deoxyriboside [Escherichia coli]; 2-chloro-6-(3-phenyl-1-propoxy)purine [Escherichia coli]; 5'-deoxy-5'-iodo-9-deazainosine [Homo sapiens]; 5'-deoxy-5'-iodoinosine [Homo sapiens]; 6-amino-2-chloro-7-deazapurine 2'-deoxyriboside [Escherichia coli]; 6-amino-7-phenylethinyl-7-deazapurine 2'-deoxyriboside [Escherichia coli]; 6-benzyloxy-2-chloropurine [Escherichia coli]; 6-chloro-7-deazapurine 2'-deoxyriboside [Escherichia coli]; 6-methylformycin [Escherichia coli]; 8-amino-3-(2-thienylmethyl)guanine [Homo sapiens]; 8-amino-5'-deoxy-5'-iodoguanosine [Homo sapiens]; 8-Amino-9-benzylguanine [Homo sapiens, Plasmodium falciparum]; 8-aminoquinazolinone [Homo sapiens]; 9-(3,4-dihydroxybutyl)guanine (and analogues) [Homo sapiens]; 9-(5,5-difluorophosphonopentyl)guanine [Homo sapiens]; 9-(5-phosphonopentyl)guanine [Homo sapiens]; 9-benzylguanine [Homo sapiens]; acyclovir [Cellulomonas sp., Homo sapiens]; formycin [Escherichia coli]; formycin B [Bos taurus, Cellulomonas sp., Escherichia coli, Homo sapiens, Plasmodium falciparum, Plasmodium lophurae]; ganciclovir [Homo sapiens]; N(6)-methyl-formycin A [Escherichia coli]; N(7)-acycloguanosine [Homo sapiens]; N(9)-acycloguanosine [Cellulomonas sp., Homo sapiens]; quinazolinone [Homo sapiens]
Ki: 0.00018 mM for 5'-deoxy-5'-iodo-9-deazainosine [Homo sapiens]; 0.0002 mM for 8-Amino-9-benzylguanine [Homo sapiens]; 0.0003 mM for N(6)-methyl-formycin A [Escherichia coli]; 0.0006 mM for 6-benzyloxy-2-chloropurine [Escherichia coli]; 0.0014 mM for 2-chloro-6-(3-phenyl-1-propoxy)purine [Escherichia coli]; 0.0023 mM for 6-chloro-7-deaza-purine 2'-deoxyriboside [Escherichia coli]; 0.0024 mM for 2-amino-6-chloro-7-deazapurine 2'-deoxyriboside [Escherichia coli]; 0.0033 mM for 8-amino-5'-deoxy-5'-iodoguanosine [Homo sapiens]; 0.0046 mM for formycin B [Escherichia coli]; 0.005 mM for N(7)-acycloguanosine [Homo sapiens]; 0.005 mM for formycin [Escherichia coli]; 0.005 mM for 6-amino-7-phenylethinyl-7-deazapurine 2'-deoxyriboside [Escherichia coli]; 0.008 mM for 6-amino-2-chloro-7-deazapurine 2'-deoxyriboside [Escherichia coli]; 0.014 mM for N(9)-acycloguanosine [Homo sapiens]; 0.018 mM for 5'-deoxy-5'-iodoinosine [Homo sapiens]; 0.09 mM for acyclovir [Homo sapiens]; 0.323 mM for quinazolinone [Homo sapiens]
KM: 0.013 mM for 2-amino-6-mercapto-7-methylpurine [Escherichia coli]; 0.015 mM for 7-methylguanosine [Bos taurus]; 0.027 mM for 7-(beta-D-ribofuranosyl)guanine [Bos taurus]; 0.1 mM for 8-Azaguanine [Bos taurus]; 0.108 mM for 7-(beta-D-ribofuranosyl)guanine [Homo sapiens]; 0.15 mM for 3-(beta-D-ribofuranosyl)adenine [Escherichia coli]; 0.22 mM for 3-(beta-D-ribofuranosyl)hypoxanthine [Bos taurus]; 0.26 mM for 3-(beta-D-ribofuranosyl)hypoxanthine [Escherichia coli]; 0.27 mM for 7-Methylinosine [Escherichia coli]; 0.37 mM for 7-Methylinosine [Homo sapiens]; 0.6 mM for 7-methylguanosine [Bos taurus]; 0.62 mM for nicotinamide riboside [Escherichia coli]; 0.64 mM for 7-(beta-D-ribofuranosyl)hypoxanthine [Escherichia coli]; 0.661 mM for 8-Azahypoxanthine [Bos taurus]; 0.8 mM for 3-(beta-D-ribofuranosyl)adenine [Bos taurus]; 1.26 mM for 7-(beta-D-ribofuranosyl)hypoxanthine [Homo sapiens]; 1.48 mM for nicotinamide riboside [Bos taurus]; 1.52 mM for 7-(beta-D-ribofuranosyl)hypoxanthine [Bos taurus]
Subunits: hexamer [Salmonella enterica subsp. enterica serovar Typhimurium, Serratia marcescens, Escherichia coli, Bacillus subtilis]; hexamer (6 * 27000) [Saccharolobus solfataricus]
Molecular weight: 27000 Da (6 * 27000) [Saccharolobus solfataricus]; 58000 Da (non-denaturing PAGE) [Pectobacterium carotovorum]; 68000 Da [Geobacillus stearothermophilus, Trypanosoma brucei]; 102000-108000 Da [Acholeplasma laidlawii]; 114000 Da (gel filtration) [Cellulomonas sp.]; 120000 Da (non-denaturing PAGE) [Proteus vulgaris]; 138000 Da (gel filtration) [Salmonella enterica subsp. enterica serovar Typhimurium, Escherichia coli]; 147000 Da (sucrose density gradient centrifugation) [Plasmodium falciparum]; 156000 Da [Klebsiella sp.]; 160000 Da [Saccharolobus solfataricus]; 170000 Da (gel filtration) [Serratia marcescens]
Application: medicine [Plasmodium falciparum, Bos taurus, Escherichia coli]; medicine (overview of clinical aspects) [Homo sapiens]